Reaction: Hypoxanthine + tRNA guanine <-> Guanine + tRNA hypoxanthine (SABIO-RK)
MetaNetX Reaction: MNXR133494

Escherichia coli: tRNA-guanine transglycosylase (EC 2.4.2.29), tgt (P0A847). Source: Role of Aspartate 143 in Escherichia coli tRNA-Guanine Transglycosylase: Alteration of Heterocyclic Substrate Specificity (PMID 16401090).
  tRNA guanine + Hypoxanthine => Guanine + tRNA hypoxanthine; rate law Michaelis-Menten; recombinant; pH 7.3, 37 °C; concentration(unknown compound) 1e-07 M, kcat/Km(Hypoxanthine) 3.7 ± 0.4 M^-1 s^-1, Km(Hypoxanthine) 0.000811 ± 8.6e-05 M, concentration(Hypoxanthine) 2.5e-05 to 0.003 M, concentration(tRNA guanine) 2e-05 M, kcat 0.00297 ± 0.00014 s^-1
  Hypoxanthine + tRNA guanine => Guanine + tRNA hypoxanthine